Tryptophan breakdown metabolic pathway in immune challenges
Neuroinflammation and the Immune-Kynurenine Pathway in Anxiety Disorders. Yong-Ku Kim, et al. Curr Neuropharmacol. 2018 Jun;16(5):574-582. PMC5997870, F1

The tryptophan breakdown metabolic pathway in immune challenges. IDO: indoleamine 2,3-dioxygenase; TDO: tryptophan 2,3-dioxygenase; NMDA R: N-methyl-D-aspartate receptor.
